Organism: Klebsiella variicola (strain 342) (Klebsiella pneumoniae)

Member: L-fucose mutarotase, gene fucU (KPK_0962), UniProt B5XUY2, EC 5.1.3.29
  alpha-L-fucose = beta-L-fucose [RHEA:25580]
  Location: Cytoplasm
  Function: Involved in the anomeric conversion of L-fucose.
  Evidence for the pathway: by sequence model

Pathway: L-fucose metabolism (carbohydrate metabolism) in Klebsiella variicola (strain 342) (Klebsiella pneumoniae).
